# 5'-AMP-activated protein kinase gamma subunit
Organism: Homo sapiens
Source: UniProt family, family

Members (3):
- PRKAG1, PRKAG2, PRKAG3